Caption: Mapping of the metabolic features associated with oxygenase coupled protocatechuate mediated aerobic pathway for benzoate metabolism. The relative abundance of the benzoate catabolic protein features in the current metagenome datasets is shown in percentage.
Paper: Mapping of the benzoate metabolism by human gut microbiome indicates food-derived metagenome evolution. Monika Yadav, et al. Sci Rep. 2021;11:5561. PMC7946887, F4
Pathway figure: Mapping of the metabolic features associated with oxygenase coupled protocatechuate mediated aerobic pathway for benzoate metabolism
